morphiceptin
Mus musculus, Comparative Toxicogenomics Database, MeSH C028889

Interactions in context:
- morphiceptin analog affects the reaction [Trinitrobenzenesulfonic Acid results in increased activity of MPO protein] (PMID 25149976)
- morphiceptin analog inhibits the reaction [Dextran Sulfate results in increased activity of MPO protein] (PMID 25149976)
